A lipid-related gene of Macaca mulatta (LIPID MAPS Proteome Database).

This is GPD1, glycerol-3-phosphate dehydrogenase 1 (soluble) (Macaca mulatta).